H2BC6 (Homo sapiens): relations recorded in PhosphoSitePlus

H2BC6 has its phosphorylation controlled by AURKB [PMID 21253578, 22267324, 22617229, 24719451, 25884760, 27251275].